4-amino-4-deoxy-alpha-L-arabinose undecaprenyl phosphate biosynthesis in Pectobacterium atrosepticum (strain SCRI 1043 / ATCC BAA-672) (Erwinia carotovora subsp. atroseptica)

Class: Glycolipid biosynthesis

Sub-pathway: 4-amino-4-deoxy-alpha-L-arabinose undecaprenyl phosphate from UDP-4-deoxy-4-formamido-beta-L-arabinose and undecaprenyl phosphate
Step 1 of 2: Undecaprenyl-phosphate 4-deoxy-4-formamido-L-arabinose transferase, gene arnC (ECA3145), UniProt Q6D2F0, EC 2.4.2.53
  UDP-4-deoxy-4-formamido-beta-L-arabinose + di-trans,octa-cis-undecaprenyl phosphate = 4-deoxy-4-formamido-alpha-L-arabinopyranosyl di-trans,octa-cis-undecaprenyl phosphate + UDP [RHEA:27722]
  Location: Cell inner membrane; Multi-pass membrane protein
  Evidence for the pathway: by sequence model
Step 2 of 2: Probable 4-deoxy-4-formamido-L-arabinose-phosphoundecaprenol deformylase ArnD, gene arnD (ECA3143), UniProt Q6D2F2, EC 3.5.1.n3
  4-deoxy-4-formamido-alpha-L-arabinopyranosyl di-trans,octa-cis-undecaprenyl phosphate + H2O = 4-amino-4-deoxy-alpha-L-arabinopyranosyl di-trans,octa-cis-undecaprenyl phosphate + formate [RHEA:27734]
  Function: Catalyzes the deformylation of 4-deoxy-4-formamido-L-arabinose-phosphoundecaprenol to 4-amino-4-deoxy-L-arabinose-phosphoundecaprenol. The modified arabinose is attached to lipid A and is required for resistance to polymyxin and cationic antimicrobial peptides.
  Evidence for the pathway: by sequence model
